myriocin
Type: synthetic organic

Targets:
1. serine palmitoyltransferase long chain base subunit 1 [Sptlc1] (inhibitor, inhibition, selective; pKi 9.6; mouse; PMID 7794249)
2. serine palmitoyltransferase long chain base subunit 2 [SPTLC2] (inhibitor, inhibition, selective; human; PMID 7794249)
3. serine palmitoyltransferase long chain base subunit 3 [SPTLC3] (inhibitor, inhibition, selective; human; PMID 7794249)